Reaction: L-dehydroascorbic acid (MNXM1108062) + all-trans-zeaxanthin (MNXM1364630) + H2O (WATER) = H(+) (MNXM1) + all-trans-antheraxanthin (MNXM586) + L-ascorbate (MNXM727871)
Mass and charge balanced.

The same reaction in each source database:
- BiGG: H2O H2O + Dehydroascorbate + Zeaxanthin = Antheraxanthin + L-Ascorbate
- KEGG: Antheraxanthin + Ascorbate <=> Zeaxanthin + Dehydroascorbate + H2O
- ModelSEED: L-Ascorbate + H+ + Antheraxanthin = H2O + Dehydroascorbate + Zeaxanthin

Names: Antheraxanthin:ascorbate oxidoreductase; antheraxanthin:ascorbate oxidoreductase; R07179; VDE; violaxanthin de-epoxidase; violaxanthin:ascorbate oxidoreductase; RXN-7985.d; RXN-7985; reac_1001
EC numbers: 1.10.99.3 (Transferred entry: 1.23.5.1); 1.23.5.1 (violaxanthin de-epoxidase)
Source identifiers: BiGG ANXANASCOR, KEGG R07179, ModelSEED rxn04963, ModelSEED rxn24549, ModelSEED rxn30938
MetaNetX MNXR192342
